1,2-bis(2-aminophenoxy)ethane-N,N,N',N'-tetraacetic acid
Mus musculus, Comparative Toxicogenomics Database, MeSH C025603

Interactions in context:
- 1,2-bis(2-aminophenoxy)ethane-N,N,N',N'-tetraacetic acid inhibits the reaction [Capsaicin results in increased expression of ABCA1 protein] (PMID 21908651)
- 1,2-bis(2-aminophenoxy)ethane-N,N,N',N'-tetraacetic acid inhibits the reaction [AGT protein modified form results in increased abundance of Superoxides] (PMID 12606818)
- 1,2-bis(2-aminophenoxy)ethane-N,N,N',N'-tetraacetic acid inhibits the reaction [[lead acetate results in increased abundance of Lead] which results in increased cleavage of CASP1 protein] (PMID 36308466)
- [1,2-bis(2-aminophenoxy)ethane-N,N,N',N'-tetraacetic acid co-treated with Egtazic Acid] inhibits the reaction [Cadmium results in increased cleavage of CASP3 protein] (PMID 29111403)
- 1,2-bis(2-aminophenoxy)ethane-N,N,N',N'-tetraacetic acid inhibits the reaction [Cadmium results in increased cleavage of CASP3 protein] (PMID 29111403)
- 1,2-bis(2-aminophenoxy)ethane-N,N,N',N'-tetraacetic acid inhibits the reaction [GW 7845 results in increased activity of CASP3 protein] (PMID 20810541)
- [1,2-bis(2-aminophenoxy)ethane-N,N,N',N'-tetraacetic acid co-treated with Egtazic Acid] inhibits the reaction [Cadmium results in increased cleavage of CASP8 protein] (PMID 29111403)
- 1,2-bis(2-aminophenoxy)ethane-N,N,N',N'-tetraacetic acid inhibits the reaction [Cadmium results in increased cleavage of CASP8 protein] (PMID 29111403)
- 1,2-bis(2-aminophenoxy)ethane-N,N,N',N'-tetraacetic acid inhibits the reaction [GW 7845 affects the localization of CYCS protein] (PMID 20810541)
- 1,2-bis(2-aminophenoxy)ethane-N,N,N',N'-tetraacetic acid inhibits the reaction [Cadmium results in increased expression of DDIT3 protein] (PMID 29111403)
- [Egtazic Acid co-treated with 1,2-bis(2-aminophenoxy)ethane-N,N,N',N'-tetraacetic acid] inhibits the reaction [Cadmium results in increased expression of DDIT3 protein] (PMID 29111403)
- 1,2-bis(2-aminophenoxy)ethane-N,N,N',N'-tetraacetic acid inhibits the reaction [tributyltin results in increased expression of IL1A protein] (PMID 9221826)
- 1,2-bis(2-aminophenoxy)ethane-N,N,N',N'-tetraacetic acid inhibits the reaction [[lead acetate results in increased abundance of Lead] which results in increased expression of and results in increased secretion of IL1B protein] (PMID 36308466)
- 1,2-bis(2-aminophenoxy)ethane-N,N,N',N'-tetraacetic acid inhibits the reaction [Capsaicin results in decreased expression of LRP1 protein] (PMID 21908651)
- 1,2-bis(2-aminophenoxy)ethane-N,N,N',N'-tetraacetic acid inhibits the reaction [cupric chloride results in increased lipidation of MAP1LC3B protein] (PMID 37981210)
- 1,2-bis(2-aminophenoxy)ethane-N,N,N',N'-tetraacetic acid inhibits the reaction [Tetrachlorodibenzodioxin results in increased expression of MAPK3 mRNA] (PMID 28836330)
- 1,2-bis(2-aminophenoxy)ethane-N,N,N',N'-tetraacetic acid inhibits the reaction [[lead acetate results in increased abundance of Lead] which results in increased expression of NLRP3 protein] (PMID 36308466)
- [1,2-bis(2-aminophenoxy)ethane-N,N,N',N'-tetraacetic acid co-treated with Egtazic Acid] inhibits the reaction [Cadmium results in increased cleavage of PARP1 protein] (PMID 29111403)
- 1,2-bis(2-aminophenoxy)ethane-N,N,N',N'-tetraacetic acid inhibits the reaction [Cadmium results in increased cleavage of PARP1 protein] (PMID 29111403)
- 1,2-bis(2-aminophenoxy)ethane-N,N,N',N'-tetraacetic acid inhibits the reaction [cupric chloride results in decreased expression of RBFOX3 protein] (PMID 37981210)
- 1,2-bis(2-aminophenoxy)ethane-N,N,N',N'-tetraacetic acid inhibits the reaction [cupric chloride results in increased expression of SQSTM1 protein] (PMID 37981210)
- 1,2-bis(2-aminophenoxy)ethane-N,N,N',N'-tetraacetic acid inhibits the reaction [[lead acetate results in increased abundance of Lead] which results in increased expression of and results in increased secretion of TNF protein] (PMID 36308466)

Effects on cell and tissue processes:
- 1,2-bis(2-aminophenoxy)ethane-N,N,N',N'-tetraacetic acid inhibits the reaction [AGT protein modified form results in increased apoptotic process], in Cell Line, Transformed, Mesangial Cells (PMID 12606818)
- 1,2-bis(2-aminophenoxy)ethane-N,N,N',N'-tetraacetic acid inhibits the reaction [Cadmium results in increased apoptotic process], in RAW 264.7 Cells (PMID 29111403)
- 1,2-bis(2-aminophenoxy)ethane-N,N,N',N'-tetraacetic acid inhibits the reaction [Morphine results in increased apoptotic process], in Macrophages, Cell Line (PMID 15039469)
- 1,2-bis(2-aminophenoxy)ethane-N,N,N',N'-tetraacetic acid inhibits the reaction [TGFB1 protein results in increased apoptotic process], in Cell Line, Transformed, Mesangial Cells (PMID 12606818)
- [Egtazic Acid co-treated with 1,2-bis(2-aminophenoxy)ethane-N,N,N',N'-tetraacetic acid] inhibits the reaction [Cadmium results in increased apoptotic process], in RAW 264.7 Cells (PMID 29111403)
- 1,2-bis(2-aminophenoxy)ethane-N,N,N',N'-tetraacetic acid inhibits the reaction [[cupric chloride results in increased autophagosome organization] which results in increased autophagosome], in Embryo, Nonmammalian, Cerebral Cortex, Neurons, Cells, Cultured (PMID 37981210)
- [1,2-bis(2-aminophenoxy)ethane-N,N,N',N'-tetraacetic acid co-treated with Egtazic Acid] inhibits the reaction [Cadmium results in decreased cell population proliferation], in RAW 264.7 Cells (PMID 29111403)
- 1,2-bis(2-aminophenoxy)ethane-N,N,N',N'-tetraacetic acid inhibits the reaction [Cadmium results in decreased cell population proliferation], in RAW 264.7 Cells (PMID 29111403)
- 1,2-bis(2-aminophenoxy)ethane-N,N,N',N'-tetraacetic acid inhibits the reaction [cupric chloride results in decreased cellular metabolic process], in Embryo, Nonmammalian, Cerebral Cortex, Neurons, Cells, Cultured (PMID 37981210)
- 1,2-bis(2-aminophenoxy)ethane-N,N,N',N'-tetraacetic acid inhibits the reaction [cupric chloride results in increased lysosomal lumen pH elevation], in Dopaminergic Neurons, Cell Line, Transformed (PMID 37981210)
- 1,2-bis(2-aminophenoxy)ethane-N,N,N',N'-tetraacetic acid inhibits the reaction [cupric chloride results in increased lysosomal lumen pH elevation], in Embryo, Nonmammalian, Cerebral Cortex, Neurons, Cells, Cultured (PMID 37981210)
- 1,2-bis(2-aminophenoxy)ethane-N,N,N',N'-tetraacetic acid inhibits the reaction [Copper Sulfate results in increased positive regulation of cell death], in Neurons, Cell Line, Tumor (PMID 25216733)
- 1,2-bis(2-aminophenoxy)ethane-N,N,N',N'-tetraacetic acid results in decreased positive regulation of mast cell degranulation, in Mast Cells (PMID 20850416)
- 1,2-bis(2-aminophenoxy)ethane-N,N,N',N'-tetraacetic acid inhibits the reaction [[[lead acetate results in increased abundance of Lead] which results in increased positive regulation of reactive oxygen species metabolic process] which results in increased abundance of Reactive Oxygen Species], in Microglia, Cell Line (PMID 36308466)
